SCFA-GPCR-Beta-arrestin signaling pathways
Short-chain fatty acids: key antiviral mediators of gut microbiota. Zhiqiang Xu, et al. Front Immunol. 2025;16(NA). PMC12331605, F3

The SCFA-GPCR-β-arrestin signaling pathways. This schematic depicts ligand-induced G-protein-coupled receptors (GPCRs) recycling, desensitization, and β-arrestin-biased signaling pathways of these receptors. GRK, G-protein-coupled receptor kinase; AP2, adaptor protein 2; PP, protein phosphatase. The figure was created using BioRender (https://BioRender.com)
